Regulon: atlR regulon
Species: Corynebacterium glutamicum ATCC 13032
Database: Abasy Atlas
Regulator gene: cg0146

Activated targets (69):
- ald (cg3096), aldehyde dehydrogenase: weak evidence
- cg1332, hydrolase: weak evidence
- groL1 (cg0693), molecular chaperone GroEL: weak evidence
- gluC (cg2138), glutamate permease: weak evidence
- cg2148, ABC transporter ATP-binding protein: weak evidence
- cg0767, hypothetical protein: weak evidence
- cg0768, ABC-type cobalamin/Fe3+-siderophores transport system, ATPase component: weak evidence
- cg2028, hypothetical protein: weak evidence
- gluB (cg2137), glutamate binding protein: weak evidence
- cg2025: weak evidence
- cg2026, hypothetical protein: weak evidence
- leuA (cg0303), 2-isopropylmalate synthase: weak evidence
- ptsS (cg2925), enzyme II sucrose protein: weak evidence
- cg0105, hypothetical protein: weak evidence
- cg0107: weak evidence
- cg0589, ABC transporter ATPase: weak evidence
- cg2034, hypothetical protein: weak evidence
- cg2033, hypothetical protein: weak evidence
- cg2031, hypothetical protein: weak evidence
- cg2030, hypothetical protein: weak evidence
- cg3320, ABC-type transport system, involved in lipoprotein release, permease component: weak evidence
- cg1231, Ca2+/H+ antiporter: weak evidence
- cg3322: weak evidence
- cg2071, phage integrase (N-terminal fragment): weak evidence
- cg0834, ABC transporter substrate-binding protein: weak evidence
- cg0832, ABC transporter membrane protein: weak evidence
- aroG (cg1129), phospho-2-dehydro-3-deoxyheptonate aldolase: weak evidence
- porC (cg1108), hypothetical protein: weak evidence
- porB (cg1109), anion-specific porin precursor: weak evidence
- metE (cg1290), 5-methyltetrahydropteroyltriglutamate-- homocysteine S-methyltransferase: weak evidence
- cg0808, lipopolysaccharide biosynthesis acyltransferase, m: weak evidence
- cg0809, Maf-like protein: weak evidence
- cg2183: weak evidence
- cg1230, hypothetical protein: weak evidence
- oppD (cg2184), peptide ABC transporter ATPase: weak evidence
- dtsR1 (cg0812), acetyl/propionyl-COA carboxylase subunit beta: weak evidence
- cg0437, membrane protein: weak evidence
- irp1 (cg0771), DTXR/IRON regulated lipoprotein precursor, secrete: weak evidence
- cg1314, proline transport system: weak evidence
- cg1091, hypothetical protein: weak evidence
- bioB (cg0095), biotin synthase: weak evidence
- cg0811, acetyl/propionyl CoA carboxylase subunit beta: weak evidence
- cg0810, hypothetical protein: weak evidence
- cg1085: weak evidence
- cg1081: weak evidence
- cg3197, hypothetical protein: weak evidence
- cg0924, ABC-type cobalamin/Fe3+-siderophores transport sys: weak evidence
- cg0097: weak evidence
- cg0927: weak evidence
- cg0928, ABC-type cobalamin/Fe3+-siderophores transport system, ATPase component: weak evidence
- cg0721, phytoene synthase: weak evidence
- cg0720, phytoene dehydrogenase: weak evidence
- cg0723, geranylgeranyl-pyrophosphate sythase: weak evidence
- cg0096, hypothetical protein: weak evidence
- thiC (cg1476), thiamine biosynthesis protein ThiC: weak evidence
- cg0718, C50 carotenoid epsilon cyclase: weak evidence
- cg0719, C50 carotenoid epsilon cyclase: weak evidence
- fabG (cg0825), 3-ketoacyl-ACP reductase: weak evidence
- cg0706: weak evidence
- cg0821, hypothetical protein: weak evidence
- cg1992, hypothetical protein: weak evidence
- cg1998, restriction endonuclease CGLIIR protein: weak evidence
- cg2001, hypothetical protein: weak evidence
- cpdA (cg2761), beta-lactamase superfamily hydrolase: weak evidence
- glxR (cg0350), CRP/FNR family transcriptional regulator: strong evidence
- cg2705, maltose-binding protein precursor: weak evidence
- cg2704, ABC-type sugar transport system, permease component: weak evidence
- betP (cg1016), glycine betaine transporter: weak evidence
- pdxS (cg0898), pyridoxal biosynthesis lyase PdxS: weak evidence

Repressed targets (30):
- cg0697, hypothetical protein: weak evidence
- atpH (cg1365), ATP synthase F0F1 subunit delta: weak evidence
- atpG (cg1367), ATP synthase F0F1 subunit gamma: weak evidence
- atpD (cg1368), ATP synthase F0F1 subunit beta: weak evidence
- cg0756, carbon starvation protein A: weak evidence
- cg1183, hypothetical protein: weak evidence
- cg1181: weak evidence
- cg2320, transcriptional regulator: weak evidence
- mdh (cg2613), malate dehydrogenase: weak evidence
- cg2612, Rossmann fold nucleotide-binding protein: weak evidence
- cg2846, ABC-type phosphate transport system, component: weak evidence
- cg2845, ABC-type phosphate transport system, permease component: weak evidence
- sigB (cg2102), RNA polymerase sigma factor SigB: weak evidence
- atlR (cg0146), DeoR family regulatory protein: strong evidence
- cg1247, hypothetical protein: weak evidence
- cg3227, L-lactate dehydrogenase: weak evidence
- cg3226, major facilitator superfamily permease: weak evidence
- cg1744, cation-transporting ATPase: weak evidence
- cg0144, ribitol transporter: strong evidence
- cg0147, xylulose kinase: strong evidence
- cg2076, hypothetical protein: weak evidence
- cg0143, mannitol 2-dehydrogenase: strong evidence
- cg0142, phosphohistidine phosphatase: strong evidence
- cg1179: weak evidence
- cg2962, hypothetical protein: weak evidence
- cg3371: weak evidence
- adhA (cg3107), Zn-dependent alcohol dehydrogenase: strong evidence
- cg1182, hypothetical protein: weak evidence
- cg1180: weak evidence
- cg1214, cysteine sulfinate desulfinase/cysteine desulfurase: weak evidence
